A compound

## Properties
- Formula: C20H32
- Exact mass: 272.2504
- Mol weight: 272.4681

## Reactions
- Geranylgeranyl diphosphate <=> this compound + Diphosphate (R12363, EC 4.2.3.201)

The compound described above: Hydropyrene
KEGG compound C22108

## Cross-references
- PubChem: 384585161
